Organism: Pyrobaculum calidifontis (strain DSM 21063 / JCM 11548 / VA1)

Member: Triosephosphate isomerase, gene tpiA (Pcal_0817), UniProt A3MUC6, EC 5.3.1.1
  D-glyceraldehyde 3-phosphate = dihydroxyacetone phosphate [RHEA:18585]
  Location: Cytoplasm
  Evidence for the pathway: by sequence model

Pathway: gluconeogenesis (carbohydrate biosynthesis) in Pyrobaculum calidifontis (strain DSM 21063 / JCM 11548 / VA1).
